The LbfU Siderophore Porin (LSP) Family (TC 1.B.166)
====================================================

Transporter Classification Database family. Class 1: Channels/Pores; subclass 1.B: β-Barrel Porins.

The LbfU Siderophore Porin (LSP) Family

These proteins are probably all beta-barrel proteins in the outer membranes of Gram-negative bacterial. They have various names such as DUF3573, LbfU family proteins and FlxA-like family proteins. Presumably, they allow the entry of certain siderophores into the periplasm of these bacteria. Some members of this family can transport siderophores chelated with non-Fe metals (Al, Cd, Co, Cu, Hg, Mn, Sn, and Zn) (Majewska et al. 2024).

Strains of Francisella tularensis secrete a siderophore in response to iron limitation. Siderophore production is dependent on fslA, the first gene in an operon that appears to encode biosynthetic and export functions for the siderophore. Transcription of the operon is induced under conditions of iron limitation. FslE (544aas; locus FTT0025 in the Schu S4 genome), located downstream of the siderophore biosynthetic genes, is under Fur regulation and is transcribed as part of the fslABCDEF operon. Ramakrishnan et al. (2008) generated an in-frame deletion of FslE and found that the mutant was defective for growth under iron limitation. The mutant was able to secrete a siderophore but was defective in utilization of the siderophore. The fslE gene product has been localized to the outer membrane of F. tularensis strains. FslE may function as a siderophore receptor/porin in F. tularensis. It shows striking sequence similarity to glycine-rich autotransporters and contains a sequence (residue 114-457) that is repeated at least seven times in an autotransporter protein (TC#1.B.12) of 4234aas (CAR57253).

The reaction catalyzed by FslE is:

siderophore (out)siderophore (periplasm)